PIANP (Homo sapiens): relations recorded in Comparative Toxicogenomics Database

PIANP is affected by N(alpha)-methyl-L-tryptophan [PMID 31054353]; Resveratrol [PMID 23557933]; acrylamide [PMID 32763439]; atrazine [PMID 22378314]; benzo[a]pyrene [PMID 27901495]; bis(2-ethylhexyl) phthalate [PMID 31163220]; bisphenol A [PMID 27685785, 32156529]; endosulfan [PMID 26615145]; ethylparaben [PMID 37690743]; pentanal [PMID 26079696]; propanal [PMID 26079696]; silicon dioxide [PMID 25895662].